Cdca2 (MGI:MGI:1919787)
Organism: Mus musculus
Type: Gene Ontology causal activity model

Annotated activities:
- Cdca2 has no recorded molecular function [no data found: GO_REF:0000015]
- Cdca2 acts causally upstream of or within chromosome segregation [direct assay: PMID 22801782]
- Cdca2 has protein phosphatase regulator activity [sequence orthology: GO_REF:0000008]
Other statements:
- Cdca2 (located in chromosome) [sequence orthology: GO_REF:0000008]